superpathway of L-phenylalanine biosynthesis

15 reactions in ModelSEED biochemistry, ordered through shared intermediates.

1. L-Phenylalanine:2-oxoglutarate aminotransferase (rxn00493): 2-Oxoglutarate + L-Phenylalanine <=> L-Glutamate + Phenylpyruvate. EC 2.6.1.1, 2.6.1.5, 2.6.1.57, 2.6.1.58, 2.6.1.9; dG'0 -0.0 +/- 0.0 kcal/mol (openTECR)
2. unnamed reaction (rxn41056): NADPH + H+ => NADP + Shikimate. EC 1.1.1.25
3. ATP:shikimate 3-phosphotransferase (rxn01739): ATP + Shikimate <=> ADP + H+ + 3-phosphoshikimate. EC 2.7.1.71; dG'0 -7.7 +/- 0.7 kcal/mol (eQuilibrator)
4. Phosphoenolpyruvate:3-phosphoshikimate 5-O-(1-carboxyvinyl)-transferase (rxn02476): Phosphoenolpyruvate + 3-phosphoshikimate <=> Phosphate + 5-O--1-Carboxyvinyl-3-phosphoshikimate. EC 2.5.1.19; dG'0 -3.2 +/- 0.6 kcal/mol (eQuilibrator)
5. 5-O-(1-Carboxyvinyl)-3-phosphoshikimate phosphate-lyase (chorismate-forming) (rxn01255): 5-O--1-Carboxyvinyl-3-phosphoshikimate => Phosphate + Chorismate. EC 4.2.3.5
6. Chorismate pyruvatemutase (rxn01256): Chorismate => Prephenate. EC 5.4.99.5
7. prephenate hydro-lyase (decarboxylating; phenylpyruvate-forming) (rxn01000): H+ + Prephenate => H2O + CO2 + Phenylpyruvate. EC 4.2.1.51, 4.2.1.91
8. unnamed reaction (rxn44480): Phosphate => Phosphoenolpyruvate + 3-phosphoshikimate. EC 2.5.1.19
9. Phosphoenolpyruvate:D-erythrose-4-phosphate C-(1-carboxyvinyl)transferase (phosphate hydrolysing, 2-carboxy-2-oxoethyl-forming) (rxn01332): H2O + Phosphoenolpyruvate + D-Erythrose4-phosphate => Phosphate + DAHP. EC 2.5.1.54, 4.1.2.15; dG'0 -17.0 +/- 0.6 kcal/mol (eQuilibrator)
10. 2-Dehydro-3-deoxy-D-arabino-heptonate 7-phosphate phosphate-lyase (cyclyzing) (rxn02212): DAHP => Phosphate + 5-Dehydroquinate. EC 4.2.3.4
11. 3-Dehydroquinate hydro-lyase (rxn02213): 5-Dehydroquinate <=> H2O + 3-Dehydroshikimate. EC 4.2.1.10; dG'0 -1.3 +/- 0.5 kcal/mol (openTECR)
12. Shikimate:NADP+ 3-oxidoreductase (rxn01740): NADP + Shikimate <=> NADPH + H+ + 3-Dehydroshikimate. EC 1.1.1.25, 1.1.1.282; dG'0 1.4 +/- 0.5 kcal/mol (openTECR)
13. shikimate:NAD+ 3-oxidoreductase (rxn04662): NAD + Shikimate <=> NADH + H+ + 3-Dehydroshikimate. EC 1.1.1.-, 1.1.1.282; dG'0 3.6 +/- 0.4 kcal/mol (eQuilibrator)
14. YdiB (rxn24538): Shikimate + NAD-P-OR-NOP <=> H+ + 3-Dehydroshikimate + NADH-P-OR-NOP. EC 1.1.1.282
15. unnamed reaction (rxn44286): Shikimate + NAD-P-OR-NOP <=> H+ + NADH-P-OR-NOP. EC 1.1.1.282

Classes: L-phenylalanine Biosynthesis; Proteinogenic Amino Acid Biosynthesis; Amino Acid Biosynthesis

Contained in: superpathway of aromatic amino acid biosynthesis; superpathway of chorismate metabolism

Contains: 3-dehydroquinate biosynthesis I; chorismate biosynthesis from 3-dehydroquinate; chorismate biosynthesis I; L-phenylalanine biosynthesis I